Pathway figure: Major signalling pathways identified in ischaemic postconditioning (PostC)
Paper: Endogenous cardioprotection by ischaemic postconditioning and remote conditioning. Weiwei Shi, et al. Cardiovasc Res. 2012 May 1;94(2):206-216. PMC3331613, Figure 2

Caption: Major signalling pathways identified in ischaemic postconditioning (PostC). Several autacoid substances (adenosine, bradykinin, opioids, TNFα) are produced endogenously and act as triggers in PostC. These autacoids bind to G-protein-coupled receptors (GPCR) and stimulate RISK pathway which recruits PI3K/Akt and ERK, activates PKCɛ through eNOS/NO/PKG, and phosphorylates (inhibits) GSK3β, thereby delaying opening of mPTP. PKCɛ may stimulate ROS generation through activating mKATP channels, and consequentially inhibit mPTP opening. The RISK pathway also induces some other anti-apoptosis and anti-necrosis pathways. An alternative SAFE pathway recruits TNFα, which binds to TNF receptor resulting in STAT3 activation. STAT3 targets CYP-D leading to mPTP inhibition. PostC also inhibits the Na+/H+ exchanger in a PKG-dependent fashion and reduces Ca2+ accumulation, because the sarcolemmal Na+/H+ exchanger and the Na+ bicarbonate co-transporter are activated at the onset of reperfusion, which causes intracellular Ca2+ accumulation through reverse activation of the Na+/Ca2+ exchanger and induces cell apoptosis and necrosis. CYP-D, cyclophilin-D; eNOS, endothelial nitric oxide synthase; ERK, p42/p44 extracellular-regulated kinase; GPCR, G-protein-coupled receptor; GSK3β, glycogen synthase kinase-3β; mPTP, mitochondrial permeability transition pore; mKATP, mitochondrial KATP channel; NBC, Na+ bicarbonate co-transporter; NCE, Na+/Ca2+ exchanger; NHE1, Na+/H+ exchanger; NO, nitric oxide; PKCɛ, protein kinase C subtype ɛ; PKG, cGMP-dependent protein kinase; ROS, reactive oxygen species; STAT3, signal transducer and activator of transcription-3; TNFR, TNF receptor.
